Organism: Homo sapiens

Regulation collected from pathway and interaction resources:
MMP14 (Matrix metalloproteinase-14) inhibits [this gene product] [SPIKE; PMID 20837484]
POSTN (Periostin) acts on [this gene product] [connectomeDB2020; PMID 30348980]
RACK1 (Small ribosomal subunit protein RACK1) activates [this gene product] [SIGNOR; PMID 21350015]
SRC (Proto-oncogene tyrosine-protein kinase Src) activates [this gene product] [SIGNOR; PMID 24703874]
WNT5A (Protein Wnt-5a) acts on [this gene product] [CellTalkDB; PMID 26499793]
AR (Androgen receptor) regulates transcription of [this gene product] [HTRIdb; PMID 20610535]
Binding partners, no direction known: DVL1 [SPIKE; PMID 15229603, 19004858, 21132015]

Intercellular roles and location: adhesion, cell adhesion, cell surface, extracellular, intracellular, plasma membrane, plasma membrane transmembrane, receptor, secreted, transmembrane, transmembrane predicted

Target: PTK7
Identifier: Q13308
Protein name: Inactive tyrosine-protein kinase 7